ADSS1 (adenylosuccinate synthase like 1)
Signalling relations curated in SPIKE. Organism: Homo sapiens.

Interacts with: YWHAZ [PMID 15161933]